MNXR171379: reaction in the MetaNetX namespace

Reaction: decanoyl-CoA (MNXM1092836) + L-lysyl-/S-(2E,6E,10E)-geranylgeranyl-L-cysteinyl-[protein] (MNXM1563343) = N(6)-decanoyl-L-lysyl-/S-(2E,6E,10E)-geranylgeranyl-L-cysteinyl-[protein] (MNXM1563351) + CoA (MNXM727276)
Not balanced or not checked.
Compounds:
- decanoyl-CoA (MNXM1092836; chebi:61430), C31H50N7O17P3S, charge -4, SMILES CCCCCCCCCC(=O)SCCNC(=O)CCNC(=O)[C@H](O)C(C)(C)COP(=O)([O-])OP(=O)([O-])OC[C@H]1O[C@@H](N2C=NC3=C2N=CN=C3N)[C@H](O)[C@@H]1OP(=O)([O-])[O-]
- L-lysyl-/S-(2E,6E,10E)-geranylgeranyl-L-cysteinyl-[protein] (MNXM1563343; rheaG:17936)
- N(6)-decanoyl-L-lysyl-/S-(2E,6E,10E)-geranylgeranyl-L-cysteinyl-[protein] (MNXM1563351; rheaG:17955)
- CoA (MNXM727276; chebi:57287), C21H32N7O16P3S, charge -4, SMILES CC(C)(COP(=O)([O-])OP(=O)([O-])OC[C@H]1O[C@@H](N2C=NC3=C2N=CN=C3N)[C@H](O)[C@@H]1OP(=O)([O-])[O-])[C@@H](O)C(=O)NCCC(=O)NCCS

The same reaction in each source database:
- Rhea 59800: L-lysyl-/S-(2E,6E,10E)-geranylgeranyl-L-cysteinyl-[protein] + decanoyl-CoA = N(6)-decanoyl-L-lysyl-/S-(2E,6E,10E)-geranylgeranyl-L-cysteinyl-[protein] + CoA + H(+)
